RPS4Y1: innate immunity interactions
Curated in InnateDB. Organism: Homo sapiens.

RNF2 (RING1B) physically associates with RPS4Y1 (physical association). coimmunoprecipitation, epithelial cell, prostate gland, PMID 24457600